Organism: Bos taurus
Type: enzyme
EC: 3.1.3.16, 3.1.3.48
General function: Signal transduction mechanisms
Specific function: Dual specificity phosphatase able to dephosphorylate phosphotyrosine, phosphoserine and phosphothreonine residues, with a preference for phosphotyrosine as a substrate.

Associated metabolites:
L-Tyrosine; Phosphate

Protein: Dual specificity phosphatase DUPD1 (gene DUPD1, UniProt P0C591, BMDBP00167)